Caption: p-TSA, p-toluenesulfonic acid; TEA, triethlyamine; TBTU, 2-(1H-benzotriazol-1-yl)-1,1,3,3-tetramethyluronium tetrafluoroborate; TFA, trifluoloacetic acid.
Paper: Synthesis of Nanovesicular Glutathione Peroxidase Mimics with a Selenenylsulfide-Bearing Lipid. Mamoru Haratake, et al. ACS Omega. 2016 Jul 31;1(1):58-65. PMC6044637, S1
Pathway figure: Synthesis of Nanovesicular Glutathione Peroxidase Mimics with a Selenenylsulfide-Bearing Lipid
